MNXR194196: reaction in the MetaNetX namespace

Reaction: 2,3,6,8,9-pentahydroxy-1-oxo-3-(2-oxopropyl)-1,2,3,4-tetrahydroanthracene-2-carboxylate (MNXM1114831) + H(+) (MNXM1) = CO2 (MNXM13) + 2,3,6,8,9-pentahydroxy-3-(2-oxopropyl)-1,2,3,4-tetrahydroanthracen-1-one (MNXM748339)
Mass and charge balanced.

The same reaction in each source database:
- Rhea 64084: 2,3,6,8,9-pentahydroxy-1-oxo-3-(2-oxopropyl)-1,2,3,4-tetrahydroanthracene-2-carboxylate + H(+) = 2,3,6,8,9-pentahydroxy-3-(2-oxopropyl)-1,2,3,4-tetrahydroanthracen-1-one + CO2
